Organism: Synechococcus sp. (strain RCC307)

Sub-pathway: 1-deoxy-D-xylulose 5-phosphate from D-glyceraldehyde 3-phosphate and pyruvate
Step 1 of 1: 1-deoxy-D-xylulose-5-phosphate synthase, gene dxs (SynRCC307_1390), UniProt A5GTT4, EC 2.2.1.7
  D-glyceraldehyde 3-phosphate + pyruvate + H(+) = 1-deoxy-D-xylulose 5-phosphate + CO2 [RHEA:12605]
  Cofactors: Mg(2+), thiamine diphosphate
  Evidence for the pathway: by sequence model

Pathway: 1-deoxy-D-xylulose 5-phosphate biosynthesis (metabolic intermediate biosynthesis) in Synechococcus sp. (strain RCC307).
